A compound

Properties
* Formula: C12H23O14P(C36H61O33P)n

Reactions
* GDP-mannose + Phosphomannan <=> GMP + this compound (R03924, EC 2.7.8.9)

Name of this compound: Phosphomannan mannosephosphate
KEGG compound C16687

Cross-references
* PubChem: 51091009
* ChEBI: 80659
